Organism: Arabidopsis thaliana
Source: ATRM (Arabidopsis Transcriptional Regulatory Map)

Activated targets (1):
- AG (AT4G18960), K-box region and MADS-box transcription factor family protein: PMID 11487688, 14871310

Regulon: KNAT2 regulon
Regulator gene: AT1G70510, homeobox knotted-like protein
